Pathway figure: De novo assembly of the sea trout (Salmo trutta m. trutta) skin transcriptome to identify putative genes involved in the immune response and epidermal mucus secretion
Paper: De novo assembly of the sea trout (Salmo trutta m. trutta) skin transcriptome to identify putative genes involved in the immune response and epidermal mucus secretion. Magdalena Malachowicz, et al. PLoS One. 2017;12(2):e0172282. PMC5315281, Fig 5
Possible Homo sapiens genes, matched automatically to the figure's text: B3GNT6, C1GALT1C1, B4GALT5

Caption: Genes identified from the sea trout skin transcriptome are shown in yellow.
